4,4'-Dihydroxystilbene
KEGG compound C14233

Properties:
- Formula: C14H12O2
- Exact mass: 212.0837
- Mol weight: 212.24

Classification:
- Lipids > PK  Polyketides > PK13 Aromatic polyketides > PK1309 Diphenyl ethers, biphenyls, dibenzyls and stilbenes

Cross-references:
- CAS: 659-22-3
- PubChem: 7847043
- LIPIDMAPS: LMPK13090018
- KNApSAcK: C00036010
- NIKKAJI: J205.956H
